AMPH: pathway-derived functional interactions
Reactome functional interaction network. Organism: Homo sapiens.

- AMPH acts on [activation, same complex, shared input] EGF, EGFR.
- AMPH is functionally linked, without direction, to [same complex, same reaction, shared input] SH3GL2, SH3KBP1, SYNJ1.
- AMPH is functionally linked, without direction, to [same complex, shared input] AAK1, ACTR2, ACTR3, ADRB2, AGFG1, AP2A1, AP2A2, AP2B1, AP2M1, AP2S1, APOB, AREG, ARPC1A, ARPC2, ARPC3, ARPC4, ARPC5, ARRB1, ARRB2, AVP, AVPR2, BTC, CBL, CD3D, CD3G, CD4, CFTR, CHRM2, CLTA, CLTB, CLTC, CLTCL1, CTTN, DAB2, DNAJC6, DNM2, DVL2, EPGN, EPN1, EPN2, EPS15, EPS15L1, EREG, FNBP1, FNBP1L, FZD4, GAK, GAPVD1, GRB2, HBEGF, HGS, HIP1, HIP1R, HSPA8, IGF2R, IL7R, ITSN1, KIAA0319, LDLR, LDLRAP1, LRP2, M6PR, NECAP1, OCRL, PACSIN2, PICALM, RAB5A, REPS1, REPS2, RPS27A, SCARB2, SGIP1, SLC18A3, SLC2A8, SNX9, STAM, STAM2, STON2, SYNJ2, SYT1, SYT2, SYT9, TF, TFRC, TGFA, TGOLN2, TRIP10, UBA52, UBB, UBC, VAMP2, VAMP3, VAMP4, VAMP7, VAMP8, WASL, WNT5A.
- AMPH is functionally linked, without direction, to [same complex] BIN1.
- AMPH is functionally linked, without direction, to [same reaction] DNM1.
- AMPH is functionally linked, without direction, to [shared input] FCHO1, FCHO2, PIK3C2A.